GRK-5
Homo sapiens, Phospho.ELM

Substrates and sites (3):
- ADRB2 (adrenoceptor beta 2): T384 NKLLCEDLPGTEDFVGHQGTV; T393 GTEDFVGHQGTVPSDNIDSQG; S396 DFVGHQGTVPSDNIDSQGRNC; S401 QGTVPSDNIDSQGRNCSTNDS; S407 DNIDSQGRNCSTNDSLL; S411 SQGRNCSTNDSLL; PMID 8662852
- GRK5 (G protein-coupled receptor kinase 5): S484 CKDVLDIEQFSTVKGVNLDHT; T485 KDVLDIEQFSTVKGVNLDHTD; PMID 8144599
- SNCA (synuclein alpha): S129
